MNXR146309: L-rhamnose transport via proton symport

Reaction: PMF [side 1] + L-rhamnopyranose [side 1] = PMF [side 2] + L-rhamnopyranose [side 2]
Mass and charge balanced. Transport between compartments.

The same reaction in each source database:
- Rhea 29947: L-rhamnopyranose(in) + H(+)(in) = L-rhamnopyranose(out) + H(+)(out)
- ModelSEED rxn05646 (L-rhamnose transport via proton symport; L-rhamnose:proton symport; RMNt; TRANS-RXN-112.cp): H+ [outside] + L-Rhamnose [outside] = H+ [inside] + L-Rhamnose [inside]
- ModelSEED rxn09230 (L-rhamnose transport via proton symport (periplasm); L-rhamnose transport via proton symport; L-rhamnose:proton symport; RMNtpp; TRANS-RXN-112.cp): H+ [outside] + L-Rhamnose [outside] = H+ [inside] + L-Rhamnose [inside]
- ModelSEED rxn29044 (TRANS-RXN-112.cp; L-rhamnose transport via proton symport; L-rhamnose:proton symport): H+ [outside] + L-Rhamnose [outside] = H+ [inside] + L-Rhamnose [inside]
- VMH RMNt2: h [extracellular] + L-Rhamnose [extracellular] => h [cytosol] + L-Rhamnose [cytosol]
- VMH RMNt2pp: h [periplasm] + L-Rhamnose [periplasm] => h [cytosol] + L-Rhamnose [cytosol]
